Organism: Phytoplasma mali (strain AT)

Sub-pathway: L-seryl-tRNA(Sec) from L-serine and tRNA(Sec)
Step 1 of 1: Serine--tRNA ligase, gene serS (ATP_00132), UniProt B3R0F5, EC 6.1.1.11
  tRNA(Ser) + L-serine + ATP = L-seryl-tRNA(Ser) + AMP + diphosphate + H(+) [RHEA:12292]
  tRNA(Sec) + L-serine + ATP = L-seryl-tRNA(Sec) + AMP + diphosphate + H(+) [RHEA:42580]
  Location: Cytoplasm
  Function: Catalyzes the attachment of serine to tRNA(Ser). Is also able to aminoacylate tRNA(Sec) with serine, to form the misacylated tRNA L-seryl-tRNA(Sec), which will be further converted into selenocysteinyl-tRNA(Sec).
  Evidence for the pathway: by sequence model

Pathway: selenocysteinyl-tRNA(Sec) biosynthesis (aminoacyl-trna biosynthesis) in Phytoplasma mali (strain AT).
